Reaction: GDP (MNXM1103285) + alpha-L-fucosyl-(1->2)- beta-D-galactosyl-(1->3)-N-acetyl-beta-D-glucosaminyl-(1->3)-beta-D-galactosyl-(1->4)-beta-D-glucosyl-(1<->1')-N-acylsphing-4-enine (MNXM730678) = a beta-D-Gal-(1->3)-beta-D-GlcNAc-(1->3)-beta-D-Gal-(1->4)-beta-D-Glc-(1<->1')-Cer(d18:1(4E)) (MNXM1103929) + GDP-L-fucose (MNXM1106004)
Not balanced or not checked.
Compounds:
- GDP (MNXM1103285; chebi:58189), C10H12N5O11P2, charge -3, SMILES NC1=NC2=C(N=CN2[C@@H]2O[C@H](COP(=O)([O-])OP(=O)([O-])[O-])[C@@H](O)[C@H]2O)C(=O)N1
- alpha-L-fucosyl-(1->2)- beta-D-galactosyl-(1->3)-N-acetyl-beta-D-glucosaminyl-(1->3)-beta-D-galactosyl-(1->4)-beta-D-glucosyl-(1<->1')-N-acylsphing-4-enine (MNXM730678; chebi:28743), C51H89N2O27*, charge 0, SMILES [*]C(=O)N[C@@H](CO[C@@H]1O[C@H](CO)[C@@H](O[C@@H]2O[C@H](CO)[C@H](O)[C@H](O[C@@H]3O[C@H](CO)[C@@H](O)[C@H](O[C@@H]4O[C@H](CO)[C@H](O)[C@H](O)[C@H]4O[C@@H]4O[C@@H](C)[C@@H](O)[C@@H](O)[C@@H]4O)[C@H]3NC(C)=O)[C@H]2O)[C@H](O)[C@H]1O)[C@H](O)/C=C/CCCCCCCCCCCCC
- a beta-D-Gal-(1->3)-beta-D-GlcNAc-(1->3)-beta-D-Gal-(1->4)-beta-D-Glc-(1<->1')-Cer(d18:1(4E)) (MNXM1103929; chebi:17292), C45H79N2O23*, charge 0, SMILES [*]C(=O)N[C@@H](CO[C@@H]1O[C@H](CO)[C@@H](O[C@@H]2O[C@H](CO)[C@H](O)[C@H](O[C@@H]3O[C@H](CO)[C@@H](O)[C@H](O[C@@H]4O[C@H](CO)[C@H](O)[C@H](O)[C@H]4O)[C@H]3NC(C)=O)[C@H]2O)[C@H](O)[C@H]1O)[C@H](O)/C=C/CCCCCCCCCCCCC
- GDP-L-fucose (MNXM1106004; seedM:cpd00272), C16H23N5O15P2, charge -2, SMILES C[C@@H]1O[C@@H](OP(=O)([O-])OP(=O)([O-])OC[C@H]2O[C@@H](N3C=NC4=C3N=C(N)NC4=O)[C@H](O)[C@@H]2O)[C@@H](O)[C@H](O)[C@@H]1O

The same reaction in each source database:
- ModelSEED: GDP-L-fucose + Lc4Cer = GDP + Fuc-alpha1->2Gal-beta1->3GlcNAc-beta1->3Gal-beta1->4Glc-beta1-1'Cer

Names: R04646

Source identifiers: ModelSEED rxn06756
MetaNetX MNXR148870
